Pathway figure: Structure, biosynthesis, and biological roles of fetuin-A: A review
Paper: The structure, biosynthesis, and biological roles of fetuin-A: A review. Endeshaw Chekol Abebe, et al. Front Cell Dev Biol. 2022;10:945287. PMC9340150, F2
Possible Homo sapiens genes, matched automatically to the figure's text: IFNG, JAK2, NOX4
Possible Mus musculus genes, matched automatically to the figure's text: Tlr4, Ifng, Jak2, Nox4

Caption: The putative inflammatory role of fetuin-A. FFA-mediated oversecretion of fetuin-A from the liver, adipocytes, and pancreatic beta cells induces an inflammatory signaling pathways by employing several mechanisms. Fetuin-A acts as a ligand for TLR-4 and a macrophage-polarizing agent that transforms the anti-inflammatory (M2) to the inflammatory (M1) phenotype of macrophages. It also induces an inflammatory process by directly recruiting macrophages (acts as a chemoattractant) and by stimulating MCP1 and iNOS through the JNK-cJun-IFNγ-JAK2-STAT1-NOX4 pathway. Eventually, fetuin-A triggered inflammation leads to NAFLD, ATI, beta cell apoptosis, IR, and hence T2DM. Abbreviations: ATI, Adipose tissue inflammation; FFA, free fatty acid; IFN-γ, interferon-gamma; iNOS, inducible nitric oxide synthase; IR, insulin resistance; JAK 2, Janus kinase; MCP-1, monocyte chemoattractant protein-1; NAFLD, nonalcoholic liver disease; NOX4, NADPH oxidase 4; STAT1, signal transducer and activator of transcription; T2DM, type 2 diabetes mellitus; TLR-4, toll-like receptor-4.
